iECB_1328: Transport; Inner Membrane
Organism: Escherichia coli B str. REL606
5 reactions and 1 gene.

- H+ [periplasm] + S-Methyl-L-methionine [periplasm] → H+ [cytosol] + S-Methyl-L-methionine [cytosol]. S-methylmethionine permease (periplasm), no gene assigned.
- H+ [periplasm] + Xanthosine [periplasm] ⇌ H+ [cytosol] + Xanthosine [cytosol]. Xanthosine transport via proton symport (periplasm), no gene assigned.
- H+ [periplasm] + Uridine [periplasm] ⇌ H+ [cytosol] + Uridine [cytosol]. Uridine transport in via proton symport (periplasm), no gene assigned.
- H+ [cytosol] + Indole [cytosol] → H+ [periplasm] + Indole [periplasm]. Indole transport via proton symport, irreversible (periplasm), encoded by acrA.
- Cytidine [periplasm] + H+ [periplasm] ⇌ Cytidine [cytosol] + H+ [cytosol]. Cytidine transport in via proton symport (periplasm), no gene assigned.